One subsystem of Salb-GEM, a genome-scale metabolic model of Streptomyces albus J1074: 1 reaction and 1 gene.
The model file names no subsystems; reactions are grouped by the subsystem or pathway that their identifiers have in BiGG, VMH, KEGG or MetaCyc, so a group may be only a fragment of its pathway.

- N-Carbamoylputrescine + H2O + 2 H+ => CO2 + Ammonium + Putrescine in the cytoplasm. N-carbamoylputrescine amidase (EC 3.5.1.53), encoded by XNR_0488. Included by getModelFromHomology

Subsystem: Polyamine metabolism